Organism: Streptococcus dysgalactiae subsp. equisimilis GGS_124
Source: RegPrecise 3
Regulator type: RNA regulatory element
Size: 1 genes in 1 operons
Method: comparative genomics reconstruction; positions are relative to the first gene's start codon

Regulated operons:
- trpS. Element: GAATAATGCTACGTT... at -298 (score 91.3). Genes: trpS (SDEG_2167): Tryptophanyl-tRNA synthetase (EC 6.1.1.2) ## type 2.

Regulon: T-box(Trp) regulon
Biological process: Amino acid metabolism
Effector: Trp-tRNA
Regulator family: RF00230
Regulog: T-box(Trp) - Streptococcaceae
